Tetrahydrofolylpolyglutamate biosynthesis in Haemophilus influenzae (strain ATCC 51907 / DSM 11121 / KW20 / Rd)

Class: Cofactor biosynthesis

Member: Dihydrofolate synthase/folylpolyglutamate synthase, gene folC (HI_1261), UniProt P43775, EC 6.3.2.12, 6.3.2.17
  7,8-dihydropteroate + L-glutamate + ATP = 7,8-dihydrofolate + ADP + phosphate + H(+) [RHEA:23584]
  (6S)-5,6,7,8-tetrahydrofolyl-(gamma-L-Glu)(n) + L-glutamate + ATP = (6S)-5,6,7,8-tetrahydrofolyl-(gamma-L-Glu)(n+1) + ADP + phosphate + H(+) [RHEA:10580]
  10-formyltetrahydrofolyl-(gamma-L-Glu)(n) + L-glutamate + ATP = 10-formyltetrahydrofolyl-(gamma-L-Glu)(n+1) + ADP + phosphate + H(+) [RHEA:51904]
  (6R)-5,10-methylenetetrahydrofolyl-(gamma-L-Glu)(n) + L-glutamate + ATP = (6R)-5,10-methylenetetrahydrofolyl-(gamma-L-Glu)(n+1) + ADP + phosphate + H(+) [RHEA:51912]
  Cofactors: Mg(2+)
  Function: Functions in two distinct reactions of the de novo folate biosynthetic pathway. Catalyzes the addition of a glutamate residue to dihydropteroate (7,8-dihydropteroate or H2Pte) to form dihydrofolate (7,8-dihydrofolate monoglutamate or H2Pte-Glu). Also catalyzes successive additions of L-glutamate to tetrahydrofolate or 10-formyltetrahydrofolate or 5,10-methylenetetrahydrofolate, leading to folylpolyglutamate derivatives.
  Evidence for the pathway: by similarity
